RHEA:52668: [amino-group carrier protein]-5-phospho-L-glutamate reductase

Enzyme classification: EC 1.2.1.106, [amino-group carrier protein]-5-phospho-L-glutamate reductase
Equation: [amino-group carrier protein]-C-terminal-gamma-(L-glutamyl-5-semialdehyde)-L-glutamate + phosphate + NADP(+) = [amino-group carrier protein]-C-terminal-gamma-(5-phospho-L-glutamyl)-L-glutamate + NADPH + H(+)
Left side:
- [amino-group carrier protein]-C-terminal-gamma-(L-glutamyl-5-semialdehyde)-L-glutamate: GENERIC:13327; reactive part C-terminal-gamma-(L-glutamyl 5-semialdehyde)-L-glutamyl group (CHEBI:136761)
- phosphate [hydrogenphosphate]: CHEBI:43474; formula HO4P, charge -2; SMILES O=P([O-])([O-])O
- NADP(+) [NADP(3−)]: CHEBI:58349; formula C21H25N7O17P3, charge -3; SMILES NC(=O)c1ccc[n+]([C@@H]2O[C@H](COP(=O)([O-])OP(=O)([O-])OC[C@H]3O[C@@H](n4cnc5c(N)ncnc54)[C@H](OP(=O)([O-])[O-])[C@@H]3O)[C@@H](O)[C@H]2O)c1
Right side:
- [amino-group carrier protein]-C-terminal-gamma-(5-phospho-L-glutamyl)-L-glutamate: GENERIC:13313; reactive part C-terminal-gamma-(5-phospho-L-glutamyl )-L-glutamate group (CHEBI:136717)
- NADPH [NADPH(4−)]: CHEBI:57783; formula C21H26N7O17P3, charge -4; SMILES NC(=O)C1=CN([C@@H]2O[C@H](COP(=O)([O-])OP(=O)([O-])OC[C@H]3O[C@@H](n4cnc5c(N)ncnc54)[C@H](OP(=O)([O-])[O-])[C@@H]3O)[C@@H](O)[C@H]2O)C=CC1
- H(+) [hydron]: CHEBI:15378; formula H, charge 1; SMILES [H+]
Reaction SMILES (left to right): *N[C@@H](CCC(=O)N[C@@H](CCC=O)C(=O)[O-])C(=O)[O-].O=P([O-])([O-])O.NC(=O)C1=CC=C[N+]([C@@H]2O[C@H](COP(=O)([O-])OP(=O)([O-])OC[C@H]3O[C@@H](N4C=NC5=C4N=CN=C5N)[C@H](OP(=O)([O-])[O-])[C@@H]3O)[C@@H](O)[C@H]2O)=C1>>*N[C@@H](CCC(=O)N[C@@H](CCC(=O)OP(=O)([O-])[O-])C(=O)[O-])C(=O)[O-].NC(=O)C1=CN([C@@H]2O[C@H](COP(=O)([O-])OP(=O)([O-])OC[C@H]3O[C@@H](N4C=NC5=C4N=CN=C5N)[C@H](OP(=O)([O-])[O-])[C@@H]3O)[C@@H](O)[C@H]2O)C=CC1.[H+]
Status: approved, chemically balanced.
Cross-references: MetaCyc RXN-15006; KEGG R10931

Enzymes curated in Swiss-Prot (20 proteins, 20 organisms):
- Aeropyrum pernix (strain ATCC 700893 / DSM 11879 / JCM 9820 / NBRC 100138 / K1): lysY, Putative [LysW]-L-2-aminoadipate/[LysW]-L-glutamate phosphate reductase (Q9YBY8; by sequence model)
- Caldivirga maquilingensis (strain ATCC 700844 / DSM 13496 / JCM 10307 / IC-167): lysY, Putative [LysW]-L-2-aminoadipate/[LysW]-L-glutamate phosphate reductase (A8M8Q9; by sequence model)
- Cenarchaeum symbiosum (strain A): lysY, Putative [LysW]-L-2-aminoadipate/[LysW]-L-glutamate phosphate reductase (A0RWW0; by sequence model)
- Haloarcula marismortui (strain ATCC 43049 / DSM 3752 / JCM 8966 / VKM B-1809) (Halobacterium marismortui): lysY, Putative [LysW]-L-2-aminoadipate/[LysW]-L-glutamate phosphate reductase (Q5UZ50; by sequence model)
- Haloquadratum walsbyi (strain DSM 16790 / HBSQ001): lysY, Putative [LysW]-L-2-aminoadipate/[LysW]-L-glutamate phosphate reductase (Q18E32; by sequence model)
- Ignicoccus hospitalis (strain KIN4/I / DSM 18386 / JCM 14125): lysY, Putative [LysW]-L-2-aminoadipate/[LysW]-L-glutamate phosphate reductase (A8AAF8; by sequence model)
- Natronomonas pharaonis (strain ATCC 35678 / DSM 2160 / CIP 103997 / JCM 8858 / NBRC 14720 / NCIMB 2260 / Gabara) (Halobacterium pharaonis): lysY, Putative [LysW]-L-2-aminoadipate/[LysW]-L-glutamate phosphate reductase (Q3IMD8; by sequence model)
- Nitrosopumilus maritimus (strain SCM1): lysY, Putative [LysW]-L-2-aminoadipate/[LysW]-L-glutamate phosphate reductase (A9A1K6; by sequence model)
- Picrophilus torridus (strain ATCC 700027 / DSM 9790 / JCM 10055 / NBRC 100828 / KAW 2/3): lysY, Putative [LysW]-L-2-aminoadipate/[LysW]-L-glutamate phosphate reductase (Q6KYZ5; by sequence model)
- Pyrobaculum aerophilum (strain ATCC 51768 / DSM 7523 / JCM 9630 / CIP 104966 / NBRC 100827 / IM2): lysY, Putative [LysW]-L-2-aminoadipate/[LysW]-L-glutamate phosphate reductase (Q8ZUA0; by sequence model)
- Pyrobaculum calidifontis (strain DSM 21063 / JCM 11548 / VA1): lysY, Putative [LysW]-L-2-aminoadipate/[LysW]-L-glutamate phosphate reductase (A3MT41; by sequence model)
- Pyrobaculum islandicum (strain DSM 4184 / JCM 9189 / GEO3): lysY, Putative [LysW]-L-2-aminoadipate/[LysW]-L-glutamate phosphate reductase (A1RR73; by sequence model)
- Pyrobaculum neutrophilum (strain DSM 2338 / JCM 9278 / NBRC 100436 / V24Sta) (Thermoproteus neutrophilus): lysY, Putative [LysW]-L-2-aminoadipate/[LysW]-L-glutamate phosphate reductase (B1YB54; by sequence model)
- Pyrococcus abyssi (strain GE5 / Orsay): lysY, Putative [LysW]-L-2-aminoadipate/[LysW]-L-glutamate phosphate reductase (Q9V1I6; by sequence model)
- Pyrococcus furiosus (strain ATCC 43587 / DSM 3638 / JCM 8422 / Vc1): lysY, Putative [LysW]-L-2-aminoadipate/[LysW]-L-glutamate phosphate reductase (Q8U0B6; by sequence model)
- Pyrococcus horikoshii (strain ATCC 700860 / DSM 12428 / JCM 9974 / NBRC 100139 / OT-3): lysY, Putative [LysW]-L-2-aminoadipate/[LysW]-L-glutamate phosphate reductase (O59397; by sequence model)
- Saccharolobus solfataricus (strain ATCC 35092 / DSM 1617 / JCM 11322 / P2) (Sulfolobus solfataricus): lysY, [LysW]-L-2-aminoadipate/[LysW]-L-glutamate phosphate reductase (Q980X1; by sequence model)
- Sulfolobus acidocaldarius (strain ATCC 33909 / DSM 639 / JCM 8929 / NBRC 15157 / NCIMB 11770): lysY, [LysW]-L-2-aminoadipate/[LysW]-L-glutamate phosphate reductase (Q4JAQ3; curator inference; PMID:23434852)
- Sulfurisphaera tokodaii (strain DSM 16993 / JCM 10545 / NBRC 100140 / 7) (Sulfolobus tokodaii): lysY, [LysW]-L-2-aminoadipate/[LysW]-L-glutamate phosphate reductase (Q976J5; by sequence model)
- Thermococcus kodakarensis (strain ATCC BAA-918 / JCM 12380 / KOD1) (Pyrococcus kodakaraensis (strain KOD1)): lysY, Putative [LysW]-L-2-aminoadipate/[LysW]-L-glutamate phosphate reductase (Q5JFW1; by sequence model)

Literature: PMID:23434852, PMID:19620981
